a (3S)-3-hydroxy-2-methylacyl-CoA (cpd44159) in ModelSEED biochemistry

formula C26H39N7O18P3RS, charge -4; SMILES *C[C@H](O)C(C)C(=O)SCCNC(=O)CCNC(=O)[C@H](O)C(C)(C)COP(=O)([O-])OP(=O)([O-])OC[C@H]1O[C@@H](n2cnc3c(N)ncnc32)[C@H](O)[C@@H]1OP(=O)([O-])[O-]

MetaCyc 3S-Hydroxy-2-methylacyl-CoA

Consumed in:
- NAD + a (3S)-3-hydroxy-2-methylacyl-CoA <=> NADH + H+ + a 2-methyl-3-oxoacyl-CoA (rxn57037)
- a (3S)-3-hydroxy-2-methylacyl-CoA <=> H2O + a (2E)-2-methyl-2-enoyl-CoA (rxn59993)